EC 2.7.1.74: deoxycytidine kinase (BRENDA) (part 1 of 7)
Synonyms: 2'-deoxycytidine kinase, ara-C kinase, arabinofuranosylcytosine kinase, dC kinase, dCK, deoxycytidine kinase, deoxycytidine-cytidine kinase, dNTP:deoxycytidine 5'-phosphotransferase, kinase, deoxycytidine (phosphorylating), NTP:deoxycytidine 5'-phosphotransferase
BRENDA pathways: purine metabolism; pyrimidine metabolism
KEGG pathways: Purine metabolism; Pyrimidine metabolism
MetaCyc pathways: adenine and adenosine salvage VI; nucleoside and nucleotide degradation (archaea); purine deoxyribonucleosides salvage; pyrimidine deoxyribonucleosides salvage; pyrimidine ribonucleosides salvage I

Gaubert, G.; Gosselin, G.; Boudou, V.; Imbach, J.L.; Eriksson, S.; Maury, G. Low enantioselectivities of human deoxycytidine kinase and human deoxyguanosine kinase with respect to 2'-deoxyadenosine, 2'-deoxyguanosine and their analogs (1999), Biochimie, 81, 1041-1047.
Organisms: Homo sapiens
Substrates and products: reacts with both enantiomers of beta-deoxyadenosine, beta-arabinofuranosyl-adenine and beta-deoxyguanine

Ikeda, S.; Ma, G.T.; Ives, D.H. Heterodimeric deoxynucleoside kinases of Lactobacillus acidophilus R-26: functional assignment of subunits using limited proteolysis controlled by end-product inhibitors (1994), Biochemistry, 33, 5328-5334.
Organisms: Lactobacillus acidophilus, Lactobacillus acidophilus ATCC 700396
Substrates and products: NTP + deoxyadenosine -> NDP + dAMP [Lactobacillus acidophilus, Lactobacillus acidophilus ATCC 700396]; NTP + deoxycytidine -> NDP + dCMP [Lactobacillus acidophilus, Lactobacillus acidophilus ATCC 700396]
Metals and ions: Mg2+ [Lactobacillus acidophilus]
Subunits: dimer (1 * 27200 + 1 * 29000, SDS-PAGE, heterodimers in quarternary structure) [Lactobacillus acidophilus]
Molecular weight: 27200 Da (1 * 27200 + 1 * 29000, SDS-PAGE, heterodimers in quarternary structure) [Lactobacillus acidophilus]; 29000 Da (1 * 27200 + 1 * 29000, SDS-PAGE, heterodimers in quarternary structure) [Lactobacillus acidophilus]
Purification: affinity chromatography [Lactobacillus acidophilus]

Yamada, Y.; Goto, H.; Ogasawara, N. Purine nucleoside kinases in human T- and B-lymphoblasts (1983), Biochim. Biophys. Acta, 761, 34-40.
Organisms: Homo sapiens
Substrates and products: ATP + 2'-deoxycytidine -> ADP + 5'-dCMP; NTP + deoxyadenosine -> NDP + dAMP; NTP + deoxycytidine -> NDP + dCMP; NTP + deoxyguanosine -> NDP + dGMP
Inhibitors (-): adenosine arabinoside (weak, not with deoxyadenosine as substrate); CTP (strong, ATP as substrate); cytidine (weak); cytosine arabinoside (ATP as substrate; deoxycytidine as substrate; strong, deoxyadenosine as substrate); dATP (strong); dCTP; deoxyadenosine; deoxycytidine (deoxyadenosine as substrate); deoxyguanosine (deoxyguanosine as substrate, cytosolic isozyme I, weak); dGTP (ATP as substrate); dTTP (ATP as substrate; weak); GTP (not, deoxyadenosine as substrate; weak, ATP and deoxycytidine as substrate); little or no inhibition by AMP, dTMP, adenosine, guanosine; Nucleosides (overview, ATP and deoxyadenosine or deoxycytidine as substrate); UTP (ATP as substrate; not with deoxyadenosine as substrate)
KM: 0.0033-0.0093 mM for deoxycytidine; 0.15 mM for deoxyadenosine (pH 8.0); 0.33-0.43 mM for deoxyguanosine
Localisation: viral nucleocapsid (Epstein-Barr-Virus)
Source tissue: BALL-1 cell; CCRF-CEM cell; lymphoblast (T-lymphoblasts, cell lines MOLT 4F, CCRF, CEM and RPMI 8402, B-lymphoblasts cell lines BALL 1 and EBV (Epstein-Barr-virus) transformed B-lymphoblasts); MOLT-4F cell; RPMI-8402 cell

Kessel, D. Properties of deoxycytidine kinase partially purified from L1210 cells (1968), J. Biol. Chem., 243, 4739-4744.
Organisms: Mus musculus
Substrates and products: ATP + 2'-deoxycytidine -> ADP + 5'-dCMP (best phosphate donor); NTP + cytosine arabinoside -> NDP + cytosine arabinoside 5'-monophosphate; NTP + deoxycytidine -> NDP + dCMP (no substrate: phosphate); NTP + deoxycytidine -> NDP + dCMP (enzyme shows little specificity towards phosphate donor); UTP + 2'-deoxycytidine -> UDP + 2'-deoxy-CMP (best phosphate donor at low substrate levels); UTP + 2'-deoxycytidine -> UDP + 2'-deoxy-CMP (as good as CTP, GTP or dATP)
Metals and ions: Ca2+ (activation); Ca2+ (can replace Mn2+ or Mg2+ to some extent); Fe2+ (activation); Fe2+ (can replace Mn2+ or Mg2+ to some extent); Mg2+ (requirement, 2 mM); Mn2+ (requirement); Mn2+ (0.5 mM); no activation by Ba2+, Cu2+; Zn2+ (not)
Inhibitors (-): cytidine (not); cytosine arabinoside (deoxycytidine as substrate); dAMP (not); dCDP; dCMP; dCTP (strong, pH-dependent); dGMP (not); dinitrophenol (weak); dioxane; dUMP (not); HgCl2; IAA (weak); little or no inhibition by deoxyuridine; no inhibition by TTP; no inhibition by uridine, thymidine; relatively insensitive to SH-inhibitors and detergents; N-ethylmaleimide (weak); SDS; Urea
KM: kinetic study
Specific activity: 0.0048 µmol/min/mg (37°C, pH 7.0)
Localisation: cytosol
Source tissue: leukemia cell (L1210)
Molecular weight: 60000 Da (gel filtration)
pH optimum: 5-7 (broad)
pH range: 5-10 (maximal activity at pH 5 and about half-maximal activity at pH 10)
Temperature optimum: 37 °C (assay at)
Temperature range: 27-37 °C (moderately sensitive to variations of incubation temperature)
Thermal stability: 50 °C (10 min, 10% loss of activity); 60 °C (10 min, about 65% loss of activity)
Stability: bovine serum albumin does not stabilize; protamine treatment, MnCl2-treatment or ammonium sulfate fractionation inactivates during purification
Storage: -20°C, 3 months; 4°C, at least 1 week; glycerol, bovine serum albumin, 2-mercaptoethanol or EDTA does not enhance storage stability
Purification: partial

Momparler, R.L.; Fischer, G.A. Mammalian deoxynucleoside kinase. I. Deoxycytidine kinase: purification, properties, and kinetic studies with cytosine arabinoside (1968), J. Biol. Chem., 243, 4298-4304.
Organisms: Bos taurus
Substrates and products: ATP + 2'-deoxycytidine -> ADP + 5'-dCMP; CTP + 2'-deoxycytidine -> CDP + 2'-deoxy-CMP; dGTP + 2'-deoxycytidine -> dGDP + 2'-deoxy-CMP; dTTP + 2'-deoxycytidine -> dTDP + 2'-deoxy-CMP; GTP + 2'-deoxycytidine -> GDP + 2'-deoxy-CMP (best phosphate donor); NTP + cytosine arabinoside -> NDP + cytosine arabinoside 5'-monophosphate (ATP can be replaced by GTP, dATP, dGTP or dTTP); NTP + deoxycytidine -> NDP + dCMP (enzyme shows little specificity towards phosphate donor)
Metals and ions: Ca2+ (activation); Ca2+ (can replace Mn2+ or Mg2+ to some extent); Mg2+ (more efficient than Mn2+ or Ca2+); Mn2+ (requirement)
Activators (+): dithiothreitol (not)
Inhibitors (-): cytosine arabinoside (deoxycytidine as substrate); dCDP; dCMP; dCTP; deoxyadenosine (not); deoxycytidine (cytosine arabinoside as substrate); deoxyguanosine (not); HgCl2
KM: 0.014 mM for deoxycytidine (37°C, pH 8.0); 0.014-0.0167 mM for deoxycytidine (37°C, pH 8.0); 0.02-0.04 mM for cytosine arabinoside (37°C, pH 8.0); 0.11 mM for ATP (cosubstrate deoxycytidine, 37°C, pH 8.0); 0.2 mM for ATP (cosubstrate cytosine arabinoside, 37°C, pH 8.0)
Specific activity: 0.00632 µmol/min/mg (37°C, pH 8.0)
Localisation: cytosol
Source tissue: thymus
Temperature optimum: 37 °C (assay at)
Purification: partial

Durham, J.P.; Ives, D.H. Deoxycytidine kinase. II. Purification and general properties of the calf thymus enzyme (1970), J. Biol. Chem., 245, 2276-2284.
Organisms: Bos taurus
Substrates and products: ATP + 2'-deoxycytidine -> ADP + 5'-dCMP (in the presence of DTT less effective than dUTP, UTP, dTTP or GTP, without DTT only less effective than dUTP); dTTP + 2'-deoxycytidine -> dTDP + 2'-deoxy-CMP; dUTP + 2'-deoxycytidine -> dUDP + 2'-deoxy-CMP (best phosphate donor); GTP + 2'-deoxycytidine -> GDP + 2'-deoxy-CMP; NTP + cytosine arabinoside -> NDP + cytosine arabinoside 5'-monophosphate; NTP + deoxyadenosine -> NDP + dAMP; NTP + deoxycytidine -> NDP + dCMP; NTP + deoxyguanosine -> NDP + dGMP; UTP + 2'-deoxycytidine -> UDP + 2'-deoxy-CMP
Metals and ions: Ca2+ (activation); Ca2+ (about 55% as efficient as Mg2+); CdCl2 (activation, in the absence of dithiothreitol); Co2+ (activation); Co2+ (about 40% as efficient as Mg2+); Fe2+ (activation); Fe2+ (about 45% as efficient as Mg2+); Mg2+; Mn2+ (requirement); Mn2+ (about 80% as efficient as Mg2+); no activation by Ba2+, Cu2+; Ni2+ (activation); Ni2+ (about 20% as efficient as Mg2+); Sr2+ (activation); Sr2+ (about 15% as efficient as Mg2+); Zn2+ (activation); Zn2+ (about 40% as efficient as Mg2+)
Activators (+): bovine serum albumin (activation); dithiothreitol (activation)
Inhibitors (-): ADP (not); CMP (not); cytidine (cytosine arabinoside as substrate); cytosine arabinoside (deoxyguanosine as substrate); dAMP (not); dCDP; dCMP; dCTP (reversible by dTTP; reversible by UTP, dUTP); deoxyadenosine (cytosine arabinoside or deoxyguanosine as substrate); deoxycytidine (cytosine arabinoside as substrate; deoxyadenosine as substrate; deoxyguanosine as substrate); deoxyguanosine (cytosine arabinoside as substrate); deoxythymidine (cytosolic isozyme I, not); dTDP; dUMP (not); GDP (not); GSSG (thiol reagents protect or reverse); HgCl2 (strong, thiol reagents protect); little or no inhibition by AMP, dTMP, adenosine, guanosine; little or no inhibition by deoxyuridine; N-ethylmaleimide (thiol reagents protect or reverse); p-chloromercuribenzoate (thiol reagents protect or reverse); UDP; UMP (not)
Specific activity: 0.012 µmol/min/mg (37°C, pH 8.0)
Source tissue: thymus
Molecular weight: 56000 Da (gel filtration, equilibrium density and sucrose density gradient centrifugation)
pH optimum: 6-10 (broad plateau, with very slight optima at pH 6 and 10)
Temperature optimum: 37 °C (assay at)
pH stability: 6 (t1/2: 2 min at 60°C); 8 (moderately stable, t1/2: 7.9 min at 60°C); 10 (unstable at 60°C)
Thermal stability: 22 °C (at least 24 h, in the presence of dithiothreitol); 60 °C (dCTP enhances heat stability at pH 6, dithiothreitol slightly, not deoxycytidine or other nucleosides); 60 °C (t1/2: 7.9 min at pH 8, t1/2: 2 min at pH 6, unstable at pH 10)
Stability: 2-mercaptoethanol stabilizes
Storage: -30°C, several months in the presence of 2-mercaptoethanol; 4°C, if purified in the absence of 2-mercaptoethanol it loses most of its activity within 2 days, DTT restores

Ives, D.H.; Durham, J.P. Deoxycytidine kinase. 3. Kinetics and allosteric regulation of the calf thymus enzyme (1970), J. Biol. Chem., 245, 2285-2294.
Organisms: Bos taurus
Substrates and products: ATP + 2'-deoxycytidine -> ADP + 5'-dCMP; dTTP + 2'-deoxycytidine -> dTDP + 2'-deoxy-CMP; NTP + deoxycytidine -> NDP + dCMP; NTP + deoxyguanosine -> NDP + dGMP
Metals and ions: Mg2+ (Mg2+/ATP complex is the reactive species)
Inhibitors (-): dCTP (kinetics; reversible by dTTP; reversible by UDP); dTTP (at increased deoxycytidine concentrations); UDP
Source tissue: thymus
Temperature optimum: 37 °C (assay at)

Meyers, M.B.; Kreis, W. Purification of deoxycytidine kinases from two P815 murine neoplasms and their separation from deoxyguanosine kinase (1976), Arch. Biochem. Biophys., 177, 10-15.
Organisms: Mus musculus
Substrates and products: ATP + 2'-deoxycytidine -> ADP + 5'-dCMP; NTP + deoxycytidine -> NDP + dCMP (no substrate: deoxyuridine)
Metals and ions: Mg2+
Activators (+): dithiothreitol (activation)
KM: 0.0033-0.0093 mM for deoxycytidine (37°C, pH 8.0); 0.014-0.0167 mM for deoxycytidine (37°C, pH 8.0); 0.014-0.0167 mM for deoxycytidine (cytosine arabinoside-induced cells, 37°C, pH 8.0)
kcat: 1330 s-1 for deoxycytidine (cytosine arabinoside-induced cells); 78300 s-1 for deoxycytidine
Specific activity: 0.00088 µmol/min/mg (cytosine arabinoside-induced cells); 0.0846 µmol/min/mg (37°C, pH 8.0)
Localisation: cytosol
Source tissue: carcinoma cell line (P815-neoplasm cell line); P-815 cell
Temperature optimum: 37 °C (assay at)
Stability: dithiothreitol stabilizes

Kozai, Y.; Sonoda, S.; Kobayashi, S.; Sugino, Y. Metabolism in deoxyribonucleotides. IV. Purification and properties of deoxycytidine kinase of calf thymus (1972), J. Biochem., 71, 485-496.
Organisms: Bos taurus
Substrates and products: ATP + 2'-deoxycytidine -> ADP + 5'-dCMP; ATP + cytidine -> ADP + ?; CTP + 2'-deoxycytidine -> CDP + 2'-deoxy-CMP; dGTP + 2'-deoxycytidine -> dGDP + 2'-deoxy-CMP (best phosphate donor); dTTP + 2'-deoxycytidine -> dTDP + 2'-deoxy-CMP; GTP + 2'-deoxycytidine -> GDP + 2'-deoxy-CMP; NTP + deoxycytidine -> NDP + dCMP (no substrate: dCTP); NTP + deoxycytidine -> NDP + dCMP (no substrate: guanosine); NTP + deoxycytidine -> NDP + dCMP (in order of decreasing activity: dGTP, CTP, ATP, dATP, dTTP, UTP, GTP); NTP + deoxycytidine -> NDP + dCMP (no substrate: adenosine, uridine); NTP + deoxycytidine -> NDP + dCMP (no substrate: thymidine); NTP + deoxyguanosine -> NDP + dGMP; UTP + 2'-deoxycytidine -> UDP + 2'-deoxy-CMP
Metals and ions: Ca2+ (activation); Mg2+ (below: decrease of activity); Mg2+ (Mg2+/ATP complex is the reactive species); Mg2+ (maximal activity at a ATP:Mg2+-ratio of 1:1); Mn2+ (requirement); Ni2+ (activation); Zn2+ (activation)
Inhibitors (-): ADP; CDP (strong); CTP; cytidine (not); dADP (strong); dATP (strong); dCDP (strong, ATP as substrate); dCMP (ATP as substrate; product inhibition, strong); dCTP (ATP as substrate); deoxycytidine (cytidine as substrate; deoxyguanosine as substrate); deoxyguanosine (not); dGDP (strong); dGTP; dTDP (strong); dTTP; dUDP (strong); GDP; GTP; Tris-maleate buffer; UDP (strong); UTP
KM: kinetic study; linear kinetics with deoxyguanosine or cytidine, bimodal kinetics with deoxycytidine as substrate; 1.4 mM for cytidine (37°C, pH 8.0); 3 mM for deoxyguanosine (37°C, pH 8.0)
Specific activity: 0.00523 µmol/min/mg (37°C, pH 8.0)
Localisation: cytosol
Source tissue: thymus
pH optimum: 8
pH range: 7-10 (about 80% of maximal activity at pH 7 and about 65% of maximal activity at pH 10)
Temperature optimum: 37 °C (assay at)
Purification: partial

Krenitsky, T.A.; Tuttle, J.V.; Koszalka, G.W.; Chen, I.S.; Beacham, L.M.; Rideout, J.L.; Elion, G.B. Deoxycytidine kinase from calf thymus. Substrate and inhibitor specificity (1976), J. Biol. Chem., 251, 4055-4061.
Organisms: Bos taurus
Substrates and products: ATP + 2'-deoxycytidine -> ADP + 5'-dCMP; ATP + cytidine -> ADP + ? (poor: beta-isomer); ATP + cytidine -> ADP + ? (not: alpha-isomer); NTP + beta-D-2'-deoxythioguanosine -> NDP + ? (not alpha-isomer); NTP + cytosine arabinoside -> NDP + cytosine arabinoside 5'-monophosphate (i.e. 1-beta-arabinofuranosyl cytosine, L-isomer better substrate than D-isomer); NTP + deoxycytidine -> NDP + dCMP (specificity); NTP + deoxycytidine -> NDP + dCMP (no substrate: ribavirin); NTP + deoxycytidine -> NDP + dCMP (beta-D-2'-deoxyribonucleosides are more efficient than corresponding beta-D-arabinonucleosides or beta-ribonucleosides, rather nonspecific for base moiety of nucleoside substrate); NTP + deoxycytidine -> NDP + dCMP (no substrate: adenosine, uridine); NTP + deoxycytidine -> NDP + dCMP (poor substrate: beta-5-azacytidine); NTP + deoxyguanosine -> NDP + dGMP
Metals and ions: Mg2+
Inhibitors (-): alpha-D-2'-Deoxythioguanosine; cytidine (alpha-isomer); no inhibition by ribavirin; N6-Phenyladenosine; Non-substrate inhibitors; Substrate derivatives (overview)
KM: Km-values of a variety of substrate derivatives; 0.002 mM for cytosine arabinoside (L-isomer, 25°C, pH 7.6); 0.02-0.04 mM for cytosine arabinoside (pH 7.6, 25°C); 0.02-0.04 mM for cytosine arabinoside (D-isomer)
Source tissue: thymus
Temperature optimum: 25 °C (assay at)

Ives, D.H.; Wang, S.M. Deoxycytidine kinase from calf thymus (1978), Methods Enzymol., 51, 337-345.
Organisms: Bos taurus
Natural substrates and products: ATP + deoxycytidine -> ADP + ?
Substrates and products: ATP + 2'-deoxycytidine -> ADP + 5'-dCMP; ATP + cytidine -> ADP + ?; NTP + deoxyadenosine -> NDP + dAMP; NTP + deoxycytidine -> NDP + dCMP (no substrate: beta-gamma-methylene diphosphonate analogue of dTTP); NTP + deoxycytidine -> NDP + dCMP (best acceptor substrate at low substrate concentrations); NTP + deoxyguanosine -> NDP + dGMP
Metals and ions: Ca2+ (activation); Co2+ (activation); Fe2+ (activation); Mg2+; Mn2+ (requirement); Ni2+ (activation); Sr2+ (activation); Zn2+ (activation)
Inhibitors (-): dCMP (dTTP reverses; product inhibition, strong); dCTP (no reversion by beta-gamma-methylene diphosphonate analogue of dTTP); dTDP; Nucleoside analogs (related to deoxycytidine, deoxyadenosine or deoxyguanosine); UDP
KM: linear kinetics with deoxyguanosine or cytidine, bimodal kinetics with deoxycytidine as substrate
Specific activity: 0.0206 µmol/min/mg (37°C, pH 8.0)
Localisation: cytosol
Source tissue: thymus
Molecular weight: 56000 Da (gel filtration, equilibrium density and sucrose density gradient centrifugation)
pH optimum: 6-10 (nearly flat response to pH-variations)
Temperature optimum: 37 °C (assay at)
Thermal stability: 60 °C (t1/2: 7.9 min at pH 8, t1/2: 2 min at pH 6, unstable at pH 10); 60 °C (ATP, dCTP or glycerol stabilizes against heat inactivation)
Stability: bovine serum albumin stabilizes; dithiothreitol stabilizes; SH-reducing agents stabilize
Storage: -20°C, in 5 mM DTT and 50% glycerol, stable; dithiothreitol is more effective than 2-mercaptoethanol in stabilizing during storage
Purification: preparative PAGE

Kierdaszuk, B.; Eriksson, S. Selective inactivation of the deoxyadenosine phosphorylating activity of pure human deoxycytidine kinase: stabilization of different forms of the enzyme by substrates and biological detergents (1990), Biochemistry, 29, 4109-4114.
Organisms: Homo sapiens
Natural substrates and products: ATP + deoxycytidine -> ADP + ? (key anabolic enzyme for activation of purine or pyrimidine deoxynucleosides as well as cytidine arabinoside and other anti-tumor drugs)
Substrates and products: ATP + 2'-deoxycytidine -> ADP + 5'-dCMP; multisubstrate enzyme, that also phosphorylates purine deoxyribonucleotides; enzyme exists in different conformational states with different substrate kinetic properties; NTP + deoxyadenosine -> NDP + dAMP; NTP + deoxycytidine -> NDP + dCMP
Metals and ions: Mg2+
Activators (+): CHAPS (slight stimulation, deoxycytidine as substrate); sodium cholate (slight stimulation, deoxycytidine as substrate); Zwittergent 3-14 (slight stimulation, deoxycytidine as substrate)
Inhibitors (-): deoxycytidine phosphorylating ability shows different inhibition pattern than deoxyadenosine activity
Source tissue: leukemia cell (from spleen); spleen
Temperature optimum: 50 °C
Temperature range: 37-55 °C (about half-maximal activity at 37°C and 55°C)
Thermal stability: temperature stability of deoxycytidine kinase activity differs appreciably from deoxyadenosine kinase activity; 37 °C (at least 6 h stable); 54 °C (inactivation)
Stability: bovine serum albumin stabilizes; dTTP, ATP or deoxycytidine stabilizes
Storage: 4°C, t1/2: 7 days with and t1/2: 72 h without bovine serum albumin

Wang, L.M.; Kucera, G.L.; Capizzi, R.L. Purification and characterization of deoxycytidine kinase from acute myeloid leukemia cell mitochondria (1993), Biochim. Biophys. Acta, 1202, 309-316.
Organisms: Homo sapiens
Substrates and products: ATP + 2'-deoxycytidine -> ADP + 5'-dCMP (best phosphate donor cytosolic isozyme II and mitochondrial isozyme); CTP + 2'-deoxycytidine -> CDP + 2'-deoxy-CMP (as good as GTP, UTP, dATP, mitochondrial isozyme); dGTP + 2'-deoxycytidine -> dGDP + 2'-deoxy-CMP (cytosolic isozyme I); dGTP + 2'-deoxycytidine -> dGDP + 2'-deoxy-CMP (poor substrate of mitochondrial isozyme); dUTP + 2'-deoxycytidine -> dUDP + 2'-deoxy-CMP (best phosphate donor, cytosolic enzyme I, poor, mitochondrial isozyme); GTP + 2'-deoxycytidine -> GDP + 2'-deoxy-CMP (as good as dGTP, dTTP or dUTP, cytosolic isozyme I); GTP + 2'-deoxycytidine -> GDP + 2'-deoxy-CMP (as good as CTP, dATP or UTP, mitochondrial isozyme); several isozymes: cytosolic deoxycytidine kinase I and II, plus mitochondrial isozyme; NTP + 2',2'-difluoro-2'-deoxycytidine -> NDP + 2',2'-difluoro-2'-deoxycytidine 5'-phosphate (cytosolic isozyme I, not mitochondrial isozyme); NTP + cytosine arabinoside -> NDP + cytosine arabinoside 5'-monophosphate (D-isomer); NTP + cytosine arabinoside -> NDP + cytosine arabinoside 5'-monophosphate (cytosolic isozyme I); NTP + cytosine arabinoside -> NDP + cytosine arabinoside 5'-monophosphate (no acceptor substrate for cytosolic isozyme II or mitochondrial isozyme); NTP + deoxyadenosine -> NDP + dAMP (cytosolic isozyme I); NTP + deoxyadenosine -> NDP + dAMP (not mitochondrial isozyme); NTP + deoxycytidine -> NDP + dCMP (no substrate: guanosine); NTP + deoxycytidine -> NDP + dCMP (poor substrate: arabinosyl-CTP); NTP + deoxycytidine -> NDP + dCMP (no substrate: uridine arabinoside, cytosine); NTP + deoxycytidine -> NDP + dCMP (no substrate: adenosine, uridine); NTP + deoxyguanosine -> NDP + dGMP (cytosolic isozyme I); NTP + deoxyguanosine -> NDP + dGMP (not mitochondrial isozyme); NTP + deoxythymidine -> NDP + dTMP (mitochondrial isozyme, better than deoxycytidine, not cytosolic isozyme I); NTP + deoxyuridine -> NDP + dUMP (mitochondrial isozyme, not cytosolic isozyme I); UTP + 2'-deoxycytidine -> UDP + 2'-deoxy-CMP (as good as CTP, GTP or dATP)
Activators (+): deoxyadenosine (activation, deoxycytidine as substrate, mitochondrial isozyme); deoxyguanosine (activation, deoxycytidine as substrate, mitochondrial isozyme); TTP (stimulation, cytosolic isozyme I); UDP (stimulation, mitochondrial isozyme); Uridine arabinoside (activation, deoxycytidine as substrate, mitochondrial isozyme)
Inhibitors (-): Cytosine arabinoside triphosphate (strong); dCMP (only cytosolic isozyme I; product inhibition, strong); dCTP (cytosine arabinoside as substrate; isozyme II); deoxyadenosine (cytosolic isozyme I, weak); deoxycytidine (cytosine arabinoside as substrate); deoxyguanosine (deoxyguanosine as substrate, cytosolic isozyme I, weak); deoxythymidine (weak); dGDP (not); dTTP (only mitochondrial isozyme; strong); dUDP (only cytosolic isozyme I; strong); GTP (not, deoxyadenosine as substrate); UDP (only cytosolic isozyme I; strong); Uridine arabinoside (weak, cytosolic isozyme I); UTP (not mitochondrial isozyme)
KM: 0.002 mM for cytosine arabinoside (deoxycytidine, cytosolic isozyme I, pH 7.5, 37°C); 0.007 mM for cytosine arabinoside (cytosolic isozyme I, pH 7.5, 37°C); 0.014-0.0167 mM for deoxycytidine (pH 7.5, 37°C); 0.014-0.0167 mM for deoxycytidine (mitochondrial isozyme, pH 7.5, 37°C)
Specific activity: 0.048 µmol/min/mg (mitochondrial isozyme, pH 7.5, 37°C); 0.072 µmol/min/mg (cytoplasmic isozyme I, pH 7.5, 37°C)
Localisation: cytosol (2 isozymes: I and II); mitochondrion (outer membrane)
Source tissue: BG-1 cell; leukemia cell (from peripheral blood); leukemia cell (from acute myeloid leukemia (AML) patients); leukemia cell (ML-1 cells); ML-1 cell
Subunits: monomer (1 * 52000, SDS-PAGE, mitochondrial isozyme)
Molecular weight: 52000 Da (1 * 52000, SDS-PAGE, mitochondrial isozyme); 70000 Da (human cytoplasmic isozymes)
Temperature optimum: 37 °C (assay at)
Purification: affinity chromatography; mitochondrial isozyme (extracted with digitonin); partial

Eriksson, S.; Cederlund, E.; Bergman, T.; Jörnvall, H.; Bohman, C. Characterization of human deoxycytidine kinase. Correlation with cDNA sequences (1991), FEBS Lett., 280, 363-366.
Organisms: Homo sapiens
Substrates and products: NTP + deoxycytidine -> NDP + dCMP
Specific activity: 0.2 µmol/min/mg
Source tissue: leukemia cell (from spleen); spleen

Kim, M.Y.; Ives, D.H. Human deoxycytidine kinase: kinetic mechanism and end product regulation (1989), Biochemistry, 28, 9043-9047.
Organisms: Homo sapiens
Reaction and mechanism: NTP + deoxycytidine = NDP + dCMP (mechanism)
Substrates and products: ATP + 2'-deoxycytidine -> ADP + 5'-dCMP; NTP + deoxycytidine -> NDP + dCMP
Metals and ions: Mg2+ (Mg2+/ATP complex is the reactive species)
Inhibitors (-): ADP (kinetics); dCTP
KM: kinetic study
Source tissue: leukemia cell (leukemic T-lymphoblasts)
Temperature optimum: 37 °C (assay at)

Datta, N.S.; Shewach, D.S.; Mitchell, B.S.; Fox, I.H. Kinetic properties and inhibition of human T lymphoblast deoxycytidine kinase (1989), J. Biol. Chem., 264, 9359-9364.
Organisms: Homo sapiens
Substrates and products: ATP + 2'-deoxycytidine -> ADP + 5'-dCMP; ATP + cytidine -> ADP + ?; NTP + cytosine arabinoside -> NDP + cytosine arabinoside 5'-monophosphate; NTP + deoxyadenosine -> NDP + dAMP; NTP + deoxycytidine -> NDP + dCMP (enzyme shows little specificity towards phosphate donor); NTP + deoxyguanosine -> NDP + dGMP
Metals and ions: Mg2+ (Mg2+/ATP complex is the reactive species); Mg2+ (maximal activity at a ATP:Mg2+-ratio of 1:1)
Inhibitors (-): ADP (kinetics); CMP; CTP; Cytosine arabinoside monophosphate (strong); Cytosine arabinoside triphosphate; dAMP (strong); dATP (strong); dCDP; dCMP (product inhibition, strong); dCTP (kinetics); dGMP (strong); Dideoxyadenosine; Dideoxycytidine; dUMP (strong); dUTP; GDP; IMP; P1,P4-diadenosine 5'-tetraphosphate (not di-, tri- or pentaphosphate derivative); Sodium diphosphate (not monophosphate); UDP (strong); UMP (strong); UTP
KM: 0.0008-0.0015 mM for deoxycytidine (37°C, pH 7.0); 0.02-0.04 mM for cytosine arabinoside (pH 7.0, 37°C); 0.33-0.43 mM for deoxyguanosine (37°C, pH 7.0); 0.45 mM for cytidine (37°C, pH 7.0); 0.5 mM for deoxyadenosine (37°C, pH 7.0)
Specific activity: 8 µmol/min/mg (37°C, pH 7.0)
Source tissue: leukemia cell (leukemic T-lymphoblasts); leukemia cell (cell line MOLT-4); MOLT-4 cell
Temperature optimum: 37 °C (assay at)

Datta, N.S.; Shewach, D.S.; Hurley, M.C.; Mitchell, B.S.; Fox, I.H. Human T-lymphoblast deoxycytidine kinase: purification and properties (1989), Biochemistry, 28, 114-123.
Organisms: Homo sapiens
Substrates and products: ATP + 2'-deoxycytidine -> ADP + 5'-dCMP; ATP + cytidine -> ADP + ?; CTP + 2'-deoxycytidine -> CDP + 2'-deoxy-CMP (poor); dGTP + 2'-deoxycytidine -> dGDP + 2'-deoxy-CMP (best phosphate donor); GTP + 2'-deoxycytidine -> GDP + 2'-deoxy-CMP (as good as ATP); NTP + cytosine arabinoside -> NDP + cytosine arabinoside 5'-monophosphate; NTP + deoxyadenosine -> NDP + dAMP; NTP + deoxycytidine -> NDP + dCMP (enzyme shows little specificity towards phosphate donor); NTP + deoxycytidine -> NDP + dCMP (no substrate: nucleoside diphosphates and their deoxy derivatives); NTP + deoxyguanosine -> NDP + dGMP; UTP + 2'-deoxycytidine -> UDP + 2'-deoxy-CMP (poor)
Metals and ions: Ca2+ (activation); Co2+ (activation); Co2+ (about 30% as efficient as Mg2+); Fe2+ (activation); Fe2+ (about 60% as efficient as Mg2+); Mg2+; Mn2+ (requirement); Mn2+ (about 90% as efficient as Mg2+); no activation by Ba2+, Cu2+; no activation by monovalent cations; Ni2+ (not); Zn2+ (activation); Zn2+ (about 30% as efficient as Mg2+)
Inhibitors (-): 2-chloroadenosine; Ba2+; Cu2+; cytidine (deoxycytidine as substrate); cytosine arabinoside (deoxycytidine as substrate); deoxyadenosine (deoxycytidine); deoxyguanosine (deoxycytidine as substrate); Dideoxycytidine; HgCl2; little or no inhibition by AMP, dTMP, adenosine, guanosine; little or no inhibition by deoxyuridine; little or no inhibition by ribavirin; no inhibition by inosine, xanthosine, S-adenosylhomocysteine, S-adenosylmethionine; no inhibition by uridine, thymidine; overview; Nucleosides
KM: 0.0008-0.0015 mM for deoxycytidine (37°C, pH 7.0); 0.02-0.04 mM for cytosine arabinoside (pH 7.0, 37°C); 0.33-0.43 mM for deoxyguanosine (37°C, pH 7.0); 0.45 mM for cytidine (37°C, pH 7.0); 0.5 mM for deoxyadenosine (37°C, pH 7.0)
Specific activity: 4 µmol/min/mg (cytidine as substrate, 37°C, pH 7.0); 7.2 µmol/min/mg (deoxyguanosine as substrate, 37°C, pH 7.0); 8 µmol/min/mg (37°C, pH 7.0); 13.5 µmol/min/mg (deoxyadenosine as substrate, 37°C, pH 7.0)
Source tissue: leukemia cell (leukemic T-lymphoblasts); leukemia cell (cell line MOLT-4); MOLT-4 cell
Subunits: dimer (2 * 30500, SDS-PAGE)
Molecular weight: 30500 Da (2 * 30500, SDS-PAGE); 60000 Da (gel filtration)
pH optimum: 7 (broad)
pH range: 5.8-10 (about half-maximal activity at pH 5.8 and pH 10, about 90% of maximal activity at pH 6.5 and pH 9)
Temperature optimum: 37 °C (assay at)
Stability: dithiothreitol, MgCl2, ATP, KCl and glycerol stabilize; very unstable at low protein concentrations
Storage: -85°C, in 1 mg/ml bovine serum albumin, 20% v/v glycerol, 0.2 M potassium phosphate, 2 mM ATP, 2.4 mM MgCl2 and 0.025 M DTT, more than 12 months
Purification: affinity chromatography

Bohman, C.; Eriksson, S. Deoxycytidine kinase from human leukemic spleen: preparation and characteristics of homogeneous enzyme (1988), Biochemistry, 27, 4258-4265.
Organisms: Homo sapiens
Substrates and products: ATP + 2'-deoxycytidine -> ADP + 5'-dCMP; dTTP + 2'-deoxycytidine -> dTDP + 2'-deoxy-CMP; presumably one common nucleoside acceptor site; NTP + cytosine arabinoside -> NDP + cytosine arabinoside 5'-monophosphate; NTP + deoxyadenosine -> NDP + dAMP; NTP + deoxycytidine -> NDP + dCMP; NTP + deoxyguanosine -> NDP + dGMP
Metals and ions: Mg2+ (Mg2+/ATP complex is the reactive species)
Activators (+): dithiothreitol (activation)
Inhibitors (-): dCTP (kinetics); deoxyadenosine (deoxycytidine); deoxycytidine (deoxyadenosine as substrate; deoxyguanosine as substrate); deoxyguanosine (deoxycytidine as substrate)
KM: 0.0008-0.0015 mM for deoxycytidine (pH 8.0, 37°C); 0.02-0.04 mM for cytosine arabinoside (pH 8.0, 37°C); 0.12 mM for deoxyadenosine (pH 8.0, 37°C); 0.15 mM for deoxyguanosine (pH 8.0, 37°C)
Specific activity: 0.11-0.15 µmol/min/mg (pH 8.0, 37°C)
Localisation: mitochondrion (not)
Source tissue: leukemia cell (leukemic T-lymphoblasts); leukemia cell (from spleen); very low activity in normal spleens and placentas; spleen
Subunits: dimer (2 * 30000, SDS-PAGE)
Molecular weight: 30000 Da (2 * 30000, SDS-PAGE); 61000 Da (gel filtration, glycerol gradient centrifugation)
pH optimum: 5.5-8.5 (plateau, higher activity in Tris than in phosphate buffer)
Temperature optimum: 37 °C (assay at)
Storage: -70°C, concentrated enzyme solution in Tris-buffer with MgCl2 and mercaptoethanol, at least 12 months; 4°C, concentrated enzyme solution in Tris-buffer with MgCl2 and mercaptoethanol, at least 2 weeks
Purification: affinity chromatography; spleen

Kim, M.Y.; Ikeda, S.; Ives, D.H. Affinity purification of human deoxycytidine kinase: avoidance of structural and kinetic artifacts arising from limited proteolysis (1988), Biochem. Biophys. Res. Commun., 156, 92-98.
Organisms: Homo sapiens
Substrates and products: ATP + 2'-deoxycytidine -> ADP + 5'-dCMP; CTP + 2'-deoxycytidine -> CDP + 2'-deoxy-CMP; dGTP + 2'-deoxycytidine -> dGDP + 2'-deoxy-CMP; dTTP + 2'-deoxycytidine -> dTDP + 2'-deoxy-CMP; GTP + 2'-deoxycytidine -> GDP + 2'-deoxy-CMP; purine deoxynucleoside activity inseparably associated with deoxycytidine kinase protein; NTP + deoxyadenosine -> NDP + dAMP; NTP + deoxycytidine -> NDP + dCMP (no substrate: dCTP); NTP + deoxyguanosine -> NDP + dGMP; UTP + 2'-deoxycytidine -> UDP + 2'-deoxy-CMP
KM: 0.0033-0.0093 mM for deoxycytidine; 0.64 mM for deoxyguanosine (37°C, pH 7.5); 0.89 mM for deoxyadenosine (37°C, pH 7.5)
Source tissue: leukemia cell (leukemic T-lymphoblasts)
Subunits: monomer
Molecular weight: 59300 Da (sedimentation equilibrium determination, PAGE, both in the presence of protease inhibitors)
Temperature optimum: 37 °C (assay at)
Purification: affinity chromatography

Baxter, A.; Currie, L.M.; Durham, J.P. A general method for purification of deoxycytidine kinase (1978), Biochem. J., 173, 1005-1008.
Organisms: Bos taurus, Homo sapiens, Sus scrofa
Substrates and products: NTP + deoxycytidine -> NDP + dCMP [Homo sapiens, Sus scrofa, Bos taurus]
Localisation: mitochondrion [Homo sapiens, Sus scrofa, Bos taurus]
Source tissue: leukemia cell (lymphocytes) [Homo sapiens, Sus scrofa, Bos taurus]; liver [Homo sapiens]; liver (lymphomic) [Sus scrofa]; lymph node (normal and leukemic) [Sus scrofa]; lymphocyte (from human leukemia patients) [Homo sapiens]; thymus [Bos taurus]
Temperature optimum: 37 °C (assay at) [Homo sapiens, Sus scrofa, Bos taurus]
Purification: affinity chromatography [Homo sapiens, Sus scrofa, Bos taurus]